Cyb5r3, cytochrome b5 reductase 3 (Rattus norvegicus)

Lipid-related gene in the LIPID MAPS Proteome Database (LMP012458). Gene ID 25035. UniProt P20070.

Synonyms: Dia1; Nadhcb5; RNNADHCB5;
Alternate names: NADH-cytochrome b5 reductase 3; B5R; diaphorase 1; diaphorase-1; Diaphorase (NADH) (cytochrome b-5 reductase);
Map Location: 7q34
EC Number: 1.6.2.2
Summary: catalyzes the conversion of NADH, H+, and 2 ferricytochrome b(5) to NAD+ and 2 ferrocytochrome b(5) [RGD, Feb 2006]
Catalytic Activity: NADH + 2 ferricytochrome b5 = NAD(+) + H(+) + 2 ferrocytochrome b5.
Cofactor: Name=FAD; Xref=ChEBI:CHEBI:57692; Evidence= ;
Function: Desaturation and elongation of fatty acids, cholesterol biosynthesis, drug metabolism, and, in erythrocyte, methemoglobin reduction.
Ptm: Only the isoform 1 is myristoyled.
Similarity: Belongs to the flavoprotein pyridine nucleotide cytochrome reductase family
Similarity: Contains 1 FAD-binding FR-type domain
Subcellular Location: Isoform 1: Endoplasmic reticulum membrane; Lipid-anchor; Cytoplasmic side. Mitochondrion outer membrane; Lipid-anchor; Cytoplasmic side.
Subcellular Location: Isoform 3: Cytoplasm. Note=Produces the soluble form found in erythrocytes.
Subunit: Component of a complex composed of cytochrome b5, NADH- cytochrome b5 reductase (CYB5R3) and MOSC2
Tissue Specificity: Isoform 1 and isoform 3 are ubiquitously expressed. Isoform 2 is expressed only in erythroid tissues, reticulocytes and liver
KEGG pathways: Amino sugar and nucleotide sugar metabolism
Reactome pathways: Defective AMN causes hereditary megaloblastic anemia 1; Defective BTD causes biotidinase deficiency; Defective CD320 causes methylmalonic aciduria; Defective CUBN causes hereditary megaloblastic anemia 1; Defective GIF causes intrinsic factor deficiency; Defective HLCS causes multiple carboxylase deficiency; Defective LMBRD1 causes methylmalonic aciduria and homocystinuria type cblF; Defective MMAA causes methylmalonic aciduria type cblA; Defective MMAB causes methylmalonic aciduria type cblB; Defective MMACHC causes methylmalonic aciduria and homocystinuria type cblC; Defective MMADHC causes methylmalonic aciduria and homocystinuria type cblD; Defective MTR causes methylmalonic aciduria and homocystinuria type cblG; Defective MTRR causes methylmalonic aciduria and homocystinuria type cblE; Defective MUT causes methylmalonic aciduria mut type; Defective TCN2 causes hereditary megaloblastic anemia; Defects in biotin (Btn) metabolism; Defects in cobalamin (B12) metabolism; Defects in vitamin and cofactor metabolism; Disease; Metabolism; Metabolism of vitamins and cofactors; Metabolism of water-soluble vitamins and cofactors; Vitamin C (ascorbate) metabolism
GO function: ADP binding (IDA); AMP binding (IDA); cytochrome-b5 reductase activity, acting on NAD(P)H (TAS); FAD binding (IEA); flavin adenine dinucleotide binding (IDA); NAD binding (IDA)
GO process: cholesterol biosynthetic process (IEA)
GO component: endoplasmic reticulum membrane (IDA); extracellular vesicular exosome (IEA); lipid particle (IEA); mitochondrial inner membrane (IEA); mitochondrial outer membrane (IEA)
Domains: Ferredoxin reductase-type FAD-binding domain; Flavoprotein pyridine nucleotide cytochrome reductase; NADH:cytochrome b5 reductase (CBR); Oxidoreductase FAD/NAD(P)-binding; Oxidoreductase, FAD-binding domain; Riboflavin synthase-like beta-barrel